isovitexin-7-O-xyloside (cpd22647) in ModelSEED biochemistry

formula C26H27O14, charge -1, mass 564.0; SMILES O=c1cc(-c2ccc(O)cc2)oc2cc(O[C@@H]3OC[C@@H](O)[C@H](O)[C@H]3O)c([C@@H]3O[C@H](CO)[C@@H](O)[C@H](O)[C@H]3O)c([O-])c12; InChIKey YWTMOKNFGZQLRN-XKDPPCGASA-M

MetaCyc CPD-10349

Formed in:
- UDP-xylose + Isovitexin => UDP + 2 H+ + isovitexin-7-O-xyloside (rxn25781)
Consumed in:
- isovitexin-7-O-xyloside + UDP-L-ARABINOSE <=> UDP + H+ + isovitexin 7-O-xylosyl 2''-O-arabinoside (rxn45426)